MNXR167276: reaction in the MetaNetX namespace

Reaction: octadecanoyl-CoA (MNXM1104352) + 1-(9Z-octadecenoyl)-sn-glycero-3-phosphate (MNXM734215) = 1-(9Z-octadecenoyl)-2-octadecanoyl-sn-glycero-3-phosphate (MNXM66667) + CoA (MNXM727276)
Mass and charge balanced.
Compounds:
- octadecanoyl-CoA (MNXM1104352; chebi:57394), C39H66N7O17P3S, charge -4, SMILES CCCCCCCCCCCCCCCCCC(=O)SCCNC(=O)CCNC(=O)[C@H](O)C(C)(C)COP(=O)([O-])OP(=O)([O-])OC[C@H]1O[C@@H](N2C=NC3=C2N=CN=C3N)[C@H](O)[C@@H]1OP(=O)([O-])[O-]
- 1-(9Z-octadecenoyl)-sn-glycero-3-phosphate (MNXM734215; chebi:74544), C21H39O7P, charge -2, SMILES CCCCCCCC/C=C\CCCCCCCC(=O)OC[C@@H](O)COP(=O)([O-])[O-]
- 1-(9Z-octadecenoyl)-2-octadecanoyl-sn-glycero-3-phosphate (MNXM66667; chebi:74552), C39H73O8P, charge -2, SMILES CCCCCCCC/C=C\CCCCCCCC(=O)OC[C@H](COP(=O)([O-])[O-])OC(=O)CCCCCCCCCCCCCCCCC
- CoA (MNXM727276; chebi:57287), C21H32N7O16P3S, charge -4, SMILES CC(C)(COP(=O)([O-])OP(=O)([O-])OC[C@H]1O[C@@H](N2C=NC3=C2N=CN=C3N)[C@H](O)[C@@H]1OP(=O)([O-])[O-])[C@@H](O)C(=O)NCCC(=O)NCCS

The same reaction in each source database:
- Rhea 37147: 1-(9Z-octadecenoyl)-sn-glycero-3-phosphate + octadecanoyl-CoA = 1-(9Z-octadecenoyl)-2-octadecanoyl-sn-glycero-3-phosphate + CoA
